Organism: Homo sapiens

Steps (the source gives no order):

Step 1. SUMOylation of TFAP2A with SUMO1
UBE2I (UBC9) interacts with TFAP2A, TFAP2B and TFAP2C, and the interaction site has been mapped to the C terminal region of TFAP2C; SUMOylation occurs on lysine-10 (Eloranta and Hurst 2002). As lysine-10 is conserved in TFAP2A and TFAP2B, SUMOylation of these factors is assumed to be on lysine-10 (Eloranta and Hurst 2002; Impens et al. 2014). SUMOylation causes a reduction in AP-2 transcriptional activation function but is required for its repressive function. A dominant negative mutant of UBC9 led to increased activation and reduced repressor function of TFAP2A and C, supporting the role of UBC9 in SUMOylation (Eloranta and Hurst 2002; Berlato et al. 2011). Isoform 1a of TFAP2A is SUMOylated, isoforms 1b and 1c lack lysine 10 and are not SUMOylated (Berlato et al. 2011). TFAP2D and TFAP2E lack lysine-10 and are thus assumed not to be SUMOylated. SUMOylation of TFAP2A blocked its ability to induce the expression of luminal genes and repression of basal genes (Bogachek et al. 2014). Disruption of the sumoylation pathway by knockdown of sumoylation enzymes, mutation of the SUMO-target lysine of TFAP2A, or treatment with sumoylation inhibitors induced MET in basal breast cancers, which was dependent on TFAP2A(Bogachek et al. 2014).
Inputs: TFAP2A-1 homodimer + 2 SUMO1:C93-UBE2I
Outputs: 2 UBE2I + SUMO1:TFAP2A-1 homodimer
Location: nucleoplasm
Catalysed by: SUMO1:C93-UBE2I, SUMO transferase activity (active unit: UBE2I)
Where:
  TFAP2A-1 homodimer = complex of 2 TFAP2A-1
  SUMO1:C93-UBE2I = complex of SUMO1-C93-UBE2I, UBE2I-G97-SUMO1
  SUMO1-C93-UBE2I: with S-(glycyl)-L-cysteine (Cys-Gly) at 93
  UBE2I-G97-SUMO1: with S-(glycyl)-L-cysteine (Cys-Gly) at 97
  SUMO1:TFAP2A-1 homodimer = complex of 2 SUMO1-K10-TFAP2A-1
  SUMO1-K10-TFAP2A-1: with sumoylated lysine at 10
PMID: 21375726, 25114211, 24835590, 12072434
Follows, from another pathway: Transfer of SUMO1 from E1 to UBE2I (UBC9); AP-2 (TFAP2) transcription factors form homo- and heterodimers

Step 2. SUMOylation of TFAP2B with SUMO1
UBE2I (UBC9) interacts with the C terminal region of TFAP2B (Eloranta and Hurst 2002). As inferred from TFAP2C, SUMOylation of TFAP2B occurs at lysine in the VKYE motif and. therefore UBC9 is assumed to catalyze the ligation of SUMO1 to TFAP2B.
Inputs: 2 SUMO1:C93-UBE2I + TFAP2B homodimer
Outputs: 2 UBE2I + SUMO1:TFAP2B homodimer
Location: nucleoplasm
Catalysed by: SUMO1:C93-UBE2I, SUMO transferase activity (active unit: UBE2I)
Where:
  TFAP2B homodimer = complex of 2 TFAP2B
  SUMO1:TFAP2B homodimer = complex of 2 monoSUMO1-K21-TFAP2B
  monoSUMO1-K21-TFAP2B: with sumoylated lysine at 21
PMID: 12072434
Follows, from another pathway: Transfer of SUMO1 from E1 to UBE2I (UBC9); AP-2 (TFAP2) transcription factors form homo- and heterodimers

Step 3. SUMOylation of TFAP2C with SUMO1
UBE2I (UBC9) interacts with the C-terminal region of TFAP2C (Eloranta and Hurst 2002). SUMOylation of TFAP2C occurs at lysine-10 and causes a reduction in its transcriptional activation activity. A dominant negative mutant of UBC9 led to increased activity of TFAP2C therefore UBC9 is assumed to catalyze the ligation of SUMO1 to TFAP2C.
Inputs: TFAP2C homodimer + 2 SUMO1:C93-UBE2I
Outputs: 2 UBE2I + SUMO1:TFAP2C homodimer
Location: nucleoplasm
Catalysed by: SUMO1:C93-UBE2I, SUMO transferase activity (active unit: UBE2I)
Where:
  TFAP2C homodimer = complex of 2 TFAP2C
  SUMO1:TFAP2C homodimer = complex of 2 monoSUMO1-K10-TFAP2C
  monoSUMO1-K10-TFAP2C: with sumoylated lysine at 10
PMID: 12072434
Follows, from another pathway: Transfer of SUMO1 from E1 to UBE2I (UBC9); AP-2 (TFAP2) transcription factors form homo- and heterodimers

Step 4. PIAS1 SUMOylates SP3 with SUMO1
PIAS1 SUMOylates SP3 with SUMO1 at lysine-551 (Ross et al. 2002, Sapetschnig et al. 2002, Sapetschnig et al. 2004, Spengler et al. 2005, Ellis et al. 2006, Impens et al. 2014). A minor amount of SUMOylation is also observed at lysine-120 (Ross et al. 2002). The effects of SUMOylation on the activities of isoforms of SP3 are promoter-dependent (Sapetschnig et al. 2004). Generally SUMOylation reduces the transcription activation capacity of the long and the short isoforms of Sp3 (Ross et al. 2002, Sapetschnig et al 2004, Ellis et al 2006). Mechanistically, SUMO attachment to Sp3 serves as a molecular beacon for the recruitment of chromatin-modifying machineries that impose epigenetic silencing (inferred from Drosophila homologs in Stielow et al. 2008a, inferred from mouse homologs in Stielow et al. 2008b).
Inputs: SUMO1:C93-UBE2I + SP3
Outputs: UBE2I + monoSUMO1-K551-SP3
Location: nucleoplasm
Catalysed by: PIAS1, SUMO transferase activity
Where:
  monoSUMO1-K551-SP3: with sumoylated lysine at 551
PMID: 15494207, 16781829, 15247228, 25114211, 12356736, 12419227, 18617891, 18374648
Follows, from another pathway: Transfer of SUMO1 from E1 to UBE2I (UBC9)

Step 5. PIAS1,2-1 SUMOylate HIC1 with SUMO1
PIAS1,2-1 SUMOylate deacetylated HIC1 at lysine-333 (lysine 314 of HIC1 isoform 2) with SUMO1 (Stankovic-Valentin et al. 2007). Acetylation of HIC1 at lysine-333 inhibits SUMOylation. SUMOylation increases transcription repression by HIC1 (Stankovic-Valentin et al. 2007) and favors the interaction of HIC1 with MTA1 (Van Rechem et al., Mol Cell Biol, 2010) and MTA3 (Paget et al. 2016) notably during the DNA damage response (DDR) to non-repairable double strand breaks (DSBs).(Dehennaut et al. 2013). This increase of HIC1 SUMOylation during the DDR to DSBs is strictly dependent on the ATM kinase (Paget et al. 2016). SUMOylation of HIC1 is dispensable for DNA repair since the non-SUMOylatable point mutant E316A is as efficient as wt HIC1 in Comet assays which measure the repair of DSBs (Paget et al. 2016).
Inputs: SUMO1:C93-UBE2I + HIC1
Outputs: UBE2I + monoSUMO1-K333-HIC1
Location: nucleoplasm
Catalysed by: PIAS1,2-1, SUMO transferase activity
Where:
  monoSUMO1-K333-HIC1: with sumoylated lysine at 333
  PIAS1,2-1 = any of PIAS1, PIAS2-1
PMID: 17283066, 20547755, 27935866, 23417673
Follows, from another pathway: Transfer of SUMO1 from E1 to UBE2I (UBC9)

Step 6. PIAS1,3,4 SUMOylate MTA1 with SUMO2,3
PIAS1,3,4 SUMOylate MTA1 with SUMO2,3 at lysine-509 (Cong et al. 2011). SUMOylation increases the repressor activity of MTA1 at the PS2 promoter (Cong et al. 2011).
Inputs: 2 UBE2I:SUMO2,UBE2I:SUMO3 + MTA1
Outputs: 2 UBE2I + polySUMO2,3-K509-MTA1
Location: nucleoplasm
Catalysed by: PIAS1,3,4, SUMO transferase activity
Where:
  UBE2I:SUMO2,UBE2I:SUMO3 = any of SUMO2:UBE2I, SUMO3:UBE2I
  SUMO2:UBE2I = complex of UBE2I-G93-SUMO2, SUMO2-C93-UBE2I
  UBE2I-G93-SUMO2: with S-(glycyl)-L-cysteine (Cys-Gly) at 93
  SUMO2-C93-UBE2I: with S-(glycyl)-L-cysteine (Cys-Gly) at 93
  SUMO3:UBE2I = complex of SUMO3-C93-UBE2I, UBE2I-G92-SUMO3
  SUMO3-C93-UBE2I: with S-(glycyl)-L-cysteine (Cys-Gly) at 93
  UBE2I-G92-SUMO3: with S-(glycyl)-L-cysteine (Cys-Gly) at 92
  polySUMO2,3-K509-MTA1: with sumoylated lysine at 509
  PIAS1,3,4 = any of PIAS1, PIAS3, PIAS4
PMID: 21965678
Follows, from another pathway: Transfer of SUMO2 from E1 to UBE2I (UBC9); Transfer of SUMO3 from E1 to UBE2I (UBC9)

Step 7. Conjugation of SUMO1 to TP53BP1
PIAS4 SUMOylates TP53BP1 with SUMO1 in response to double-strand breaks in DNA (Galanty et al. 2009, Impens et al. 2014). Overall, like TP53BP1, SUMO1,2,3, UBE2I, PIAS1 and PIAS4 are all observed to accumulate at double-strand breaks.
Inputs: TP53BP1 + SUMO1:C93-UBE2I
Outputs: UBE2I + monoSUMO1-K-TP53BP1
Location: nucleoplasm
Catalysed by: PIAS4, SUMO transferase activity
Where:
  monoSUMO1-K-TP53BP1: with sumoylated lysine
PMID: 20016603, 25114211
Follows, from another pathway: Transfer of SUMO1 from E1 to UBE2I (UBC9)

Step 8. UBE2I (UBC9), PIAS1 SUMOylate FOXL2 with SUMO1
UBC9 and PIAS1 SUMOylate FOXL2 with SUMO1 (Kuo et al. 2009, Marongiu et al 2010, Georges et al. 2011). This modification changes its cellular localization, stability and transcriptional activity (Marongiu et al, 2010). SUMOylation localizes FOXL2 to PML bodies in the nucleus. SUMOylation is required for repression of transcription by FOXL2 at the StAR promoter and reduces transactivation by FOXL2 at the PER2 promoter. Hypophosphorylation of serine-33 correlates with SUMOylation and stablization of FOXL2, leading to enhanced transcriptional activation of TNF-R1, FAS, caspase 8, p21, and aromatase (Kim et al. 2014).
Inputs: 3 SUMO1:C93-UBE2I + FOXL2
Outputs: 3 UBE2I + monoSUMO1-K25,K114,K150-FOXL2
Location: nucleoplasm
Catalysed by: UBE2I,PIAS1, SUMO transferase activity
Where:
  monoSUMO1-K25,K114,K150-FOXL2: with sumoylated lysine at 25, sumoylated lysine at 114, sumoylated lysine at 150
  UBE2I,PIAS1 = any of PIAS1, SUMO1:C93-UBE2I
PMID: 24390485, 19744555, 22022399, 20209145
Follows, from another pathway: Transfer of SUMO1 from E1 to UBE2I (UBC9)

Step 9. PIAS1 SUMOylates SP3 with SUMO2
PIAS1 SUMOylates SP3 with SUMO2 at lysine-551 (Sapetschnig et al. 2002, Galisson et al. 2011, Tammsalu et al. 2014, Hendriks et al. 2015). SUMOylation reduces the transcription activation capacity of the long and the short isoforms of Sp3 (Sapetschnig et al 2004). Mechanistically, SUMO attachment to Sp3 serves as a molecular beacon for the recruitment of chromatin-modifying machineries that impose epigenetic silencing (inferred from Drosophila homologs in Stielow et al. 2008a, inferred from mouse homologs in Stielow et al. 2008b).
Inputs: 2 SUMO2:UBE2I + SP3
Outputs: 2 UBE2I + polySUMO2-K551-SP3
Location: nucleoplasm
Catalysed by: PIAS1, SUMO transferase activity
Where:
  polySUMO2-K551-SP3: with sumoylated lysine at 551
PMID: 21098080, 25114211, 12356736, 24782567, 18617891, 18374648, 26073453
Follows, from another pathway: Transfer of SUMO2 from E1 to UBE2I (UBC9)

Step 10. PIAS3 SUMOylates MITF with SUMO1
PIAS3 SUMOylates MITF with SUMO1 at lysine-289 and lysine-423 (lysine-182 and lysine-316 of the M2 isoform, Miller et al. 2005). SUMOylation reduces transcriptional activation by MITF at promoters containing multiple binding sites for MITF.
Inputs: 2 SUMO1:C93-UBE2I + MITF
Outputs: 2 UBE2I + monoSUMO1-K289,423-MITF
Location: nucleoplasm
Catalysed by: PIAS3, SUMO transferase activity
Where:
  monoSUMO1-K289,423-MITF: with sumoylated lysine at 289, sumoylated lysine at 423
PMID: 15507434
Follows, from another pathway: Transfer of SUMO1 from E1 to UBE2I (UBC9)

Step 11. Conjugation of SUMO2,3 to TP53
MDM2 in a complex with CDKN2A (p14-ARF) SUMOylates TP53 (p53) with SUMO2,3 at lysine-386 (Stindt et al. 2011, Hendriks et al. 2014, Tammsalu et al. 2014). SUMOylation decreases transcriptional activation by TP53 at some genes and decreases repression by TP53 at other genes (Stindt et al. 2011).
Inputs: 2 UBE2I:SUMO2,UBE2I:SUMO3 + TP53
Outputs: 2 UBE2I + polySUMO2,3-K386-TP53
Location: nucleoplasm
Catalysed by: p14-ARF:MDM2, SUMO transferase activity (active unit: MDM2)
Where:
  polySUMO2,3-K386-TP53: with sumoylated lysine at 386
  p14-ARF:MDM2 = complex of MDM2, p14ARF (CDKN2A)
PMID: 25218447, 21900752, 24782567
Follows, from another pathway: Transfer of SUMO2 from E1 to UBE2I (UBC9); Transfer of SUMO3 from E1 to UBE2I (UBC9)

Members (20): CDKN2A, FOXL2, HIC1, MDM2, MITF, MTA1, PIAS1, PIAS2, PIAS3, PIAS4, SP3, SUMO1, SUMO2, SUMO3, TFAP2A, TFAP2B, TFAP2C, TP53, TP53BP1, UBE2I

Name of the pathway: SUMOylation of transcription factors
Reactome R-HSA-3232118

Parent pathway: SUMO E3 ligases SUMOylate target proteins

Proteins classified as transcription factors constitute a disproportionate number of SUMOylation targets. In most cases SUMOylation inhibits transcriptional activation, however in some cases such as TP53 (p53) SUMOylation can enhance activation. Inhibition of transcription by SUMOylation may be due to interference with DNA binding, re-localization to inactive nuclear bodies, or recruitment of repressive cofactors such as histone deacetylases (reviewed in Girdwood et al. 2004, Gill 2005).
PMID: 21892772, 15209380, 19107415, 16095902, 18031228, 19616654